benzaldehyde
Bombyx mori, Comparative Toxicogenomics Database, MeSH C032175

Effects on cell and tissue processes:
- benzaldehyde results in increased response to odorant, in Arthropod Antennae (PMID 10667991)
